Organism: Fusarium oxysporum f. sp. lycopersici 4287
Core enzymes: PEPM

Genes, in cluster order
- FOXG_02660 (KNA98277.1; 282 aa, -): glutathione S-transferase FOXG_02660
- ffnC (FOXG_02661; KNA98278.1; 336 aa, -): aldo-keto reductase FfnC
- ffnB (FOXG_02662; KNA98279.1; 400 aa, -): phosphonopyruvate decarboxylase FfnB
- FOXG_02663 (KNA98280.1; 980 aa, +): alpha-glucosidase FOXG_02663
- FOXG_02664 (KNA98282.1; 477 aa, -): major facilitator superfamily transporter FOXG_02664
- ffnD (FOXG_02665; KNA98283.1; 407 aa, -): 2OG-Fe(II)-dependent dioxygenase FfnD
- ffnA (FOXG_02666; KNA98284.1; 404 aa, -): phosphoenolpyruvate mutase FfnA
- FOXG_02667 (KNA98285.1; 607 aa, +): glucose-methanol-choline family oxidoreductase FOXG_02667
- FOXG_18379 (KNA98286.1; 471 aa, +): major facilitator superfamily transporter FOXG_18379
- FOXG_02668 (KNA98287.1; 502 aa, -): cytochrome P450 monooxygenase FOXG_02668

References: PMID 34375042, doi:10.1002/cbic.202100352

The cluster makes fosfonochlorin (FunBGCs FBGC00638).